Curated chemical-gene interactions, Comparative Toxicogenomics Database
Organism: Homo sapiens

The compound results in decreased expression of protein:
- CCL2, CCL4, CXCL8, VEGFA (PMID 20116850)
- BCL2, BCL2L1 (PMID 21244482)
- LDLR (PMID 22388943)

The compound affects the localization of protein:
- BAX (PMID 18339127)
- DEF6 (PMID 22829599)
- NPHS1 (PMID 11337370)

The compound results in increased expression of mRNA:
- ABCC1 (PMID 20018165)
- CYP1A1 (PMID 15385644)

The compound results in increased activity of protein:
- CASP3 (PMID 21244482)

The compound results in increased expression of:
- HMOX1 (PMID 26260164)

The compound results in decreased expression of protein modified form:
- IL6R (PMID 20116850)

The compound results in decreased expression of mRNA:
- LDLR (PMID 22388943)

The compound results in increased secretion of protein:
- VEGFA (PMID 25096716)

Interactions in context:
- ABCB1 protein results in increased transport of the compound (PMID 20018165)
- the compound inhibits the reaction [Omeprazole results in increased expression of AHR protein] (PMID 25797602)
- the compound inhibits the reaction [Tetrachlorodibenzodioxin results in increased expression of AHR protein] (PMID 25797602)
- Melatonin promotes the reaction [the compound results in decreased expression of BCL2 protein] (PMID 21244482)
- Melatonin promotes the reaction [the compound results in decreased expression of BCL2L1 protein] (PMID 21244482)
- Melatonin promotes the reaction [the compound results in increased activity of CASP3 protein] (PMID 21244482)
- [the compound co-treated with Tetrachlorodibenzodioxin] results in increased expression of CYP1A1 mRNA (PMID 15385644)
- the compound inhibits the reaction [nickel sulfate results in increased expression of IRF1 protein] (PMID 20525893)
- the compound inhibits the reaction [GW 707 results in increased expression of LDLR mRNA] (PMID 12524230)
- the compound inhibits the reaction [Quercetin results in increased expression of LDLR mRNA] (PMID 22388943)
- the compound inhibits the reaction [Quercetin results in increased expression of LDLR protein] (PMID 22388943)
- MALAT1 mRNA results in increased susceptibility to the compound (PMID 26735578)
- OPTN protein affects the reaction [the compound results in increased secretion of VEGFA protein] (PMID 25096716)

Effects on cell and tissue processes:
- BCL2 mRNA affects the reaction [Melatonin inhibits the reaction [the compound results in increased apoptotic process]], in U937 Cells (PMID 18339127)
- luzindole inhibits the reaction [Melatonin analog inhibits the reaction [the compound results in increased apoptotic process]], in U937 Cells (PMID 17645693)
- luzindole inhibits the reaction [Melatonin inhibits the reaction [the compound results in increased apoptotic process]], in U937 Cells (PMID 17645693, 18339127)
- Melatonin analog inhibits the reaction [the compound results in increased apoptotic process], in U937 Cells (PMID 17645693)
- Melatonin inhibits the reaction [the compound results in increased apoptotic process], in U937 Cells (PMID 17645693, 18339127)
- Melatonin inhibits the reaction [the compound results in increased apoptotic process], in Astrocytes, Cell Line, Tumor (PMID 19723097)
- Melatonin promotes the reaction [the compound results in increased apoptotic process], in HL-60 Cells (PMID 21244482)
- Neomycin inhibits the reaction [Melatonin inhibits the reaction [the compound results in increased apoptotic process]], in Astrocytes, Cell Line, Tumor (PMID 19723097)
- [the compound co-treated with Sirolimus co-treated with Methylphenazonium Methosulfate] promotes the reaction [rottlerin results in increased apoptotic process], in Pancreas, Neoplastic Stem Cells, Cells, Cultured (PMID 22902833)
- the compound results in increased apoptotic process, in U937 Cells (PMID 17645693, 18339127)
- the compound results in increased apoptotic process, in Astrocytes, Cell Line, Tumor (PMID 19723097)
- the compound results in increased apoptotic process, in HL-60 Cells (PMID 21244482)
- HNRNPK protein affects the reaction [[the compound co-treated with Tretinoin] results in increased cell differentiation], in Bone Marrow, Cell Line, Tumor (PMID 34058077)
- [the compound co-treated with Tretinoin] results in increased cell differentiation, in Bone Marrow, Cell Line, Tumor (PMID 34058077)
- [Tretinoin co-treated with [HNRNPK protein affects the susceptibility to the compound]] results in increased cell differentiation, in Bone Marrow, Cell Line, Tumor (PMID 34058077)
- [HNRNPK protein affects the susceptibility to the compound] which affects cellular metabolic process, in Bone Marrow, Cell Line, Tumor (PMID 34058077)
- Tretinoin affects the reaction [[HNRNPK protein affects the susceptibility to the compound] which affects cellular metabolic process], in Bone Marrow, Cell Line, Tumor (PMID 34058077)
- [Tretinoin co-treated with [HNRNPK protein affects the susceptibility to the compound]] results in decreased cellular metabolic process, in Bone Marrow, Cell Line, Tumor (PMID 34058077)
- the compound inhibits the reaction [N-Formylmethionine Leucyl-Phenylalanine results in increased leukocyte chemotaxis], in Neutrophils (PMID 6318656)
- [alisol B 23-acetate results in increased positive regulation of cellular response to drug] which results in increased susceptibility to the compound, in Hep G2 Cells, K562 Cells (PMID 15294447)
- the compound results in decreased positive regulation of polysome binding, in HeLa Cells (PMID 27592390)
- the compound promotes the reaction [bisphenol A results in increased stress granule assembly], in Bone and Bones, Cell Line, Tumor (PMID 33431410)
- the compound promotes the reaction [sodium arsenite results in increased stress granule assembly], in Bone and Bones, Cell Line, Tumor (PMID 33431410)

Compound: Puromycin (MeSH D011691)
